Organism: Corynebacterium diphtheriae NCTC 13129
Source: RegPrecise 3
Regulator type: Transcription factor
Regulation mode: repressor
Size: 2 genes in 2 operons
Method: comparative genomics reconstruction; positions are relative to the first gene's start codon

Regulated operons:
Operon accD1
  Site: ACATGACCATTTCCTCATCT at -2 (score 5.5)
  accD1 (DIP0660): Propionyl-CoA carboxylase beta chain (EC 6.4.1.3)
Operon fasB
  Site: AGATGACAGTTTCCTCATAT at -101 (score 5.9)
  fasB (DIP1846): [Acyl-carrier-protein] acetyl transferase of FASI (EC 2.3.1.38) / Enoyl-[acyl-carrier-protein] reductase of FASI (EC 1.3.1.9) / 3-hydroxypalmitoyl-[acyl-carrier-protein] dehydratase of FASI (EC 4.2.1.61) / [Acyl-carrier-protein] malonyl transferase of ...

Regulon: FasR regulon
Biological process: Fatty acid biosynthesis
Regulator family: TetR
Regulator locus tag: DIP1844
Regulog: FasR - Corynebacteriaceae
